A KEGG ortholog group

## Functional classification
- KEGG Orthology (KO) > Brite Hierarchies > Protein families: genetic information processing > Ribosome biogenesis
- KEGG Orthology (KO) > Brite Hierarchies > RNA family > Non-coding RNAs
- Ribosome biogenesis > Related small nucleolar RNAs > Box C/D snoRNAs > SnoRNAs act as guides for 2'-O-ribose methylation
- Non-coding RNAs > Small non-coding RNA > Small nucleolar RNA

Name of this ortholog: small nucleolar RNA SNORD16
KEGG ortholog K14906
Symbol: SNORD16, U16

## Genes in model organisms
- Homo sapiens (human): SNORD16
- Mus musculus (house mouse): Snord16a, Gm23136
- Rattus norvegicus (rat): Snord16, 120094442

## References
- Fragapane P et al. A novel small nucleolar RNA (U16) is encoded inside a ribosomal protein intron and originates by processing of the pre-mRNA. EMBO J 12:2921-8 (1993) PMID:8335006
